Reaction: Ser-Gly [side 1] + H(+) [side 1] + ADP [side 1] + phosphate [side 1] = Ser-Gly [side 2] + ATP [side 1] + H2O [side 1]
Mass and charge balanced. Transport between compartments.
Compounds:
- Ser-Gly (MNXM1371767; chebi:74814), C5H10N2O4, charge 0, SMILES N[C@@H](CO)C(=O)NCC(=O)O
- H(+) (MNXM1; mnx:PROTON), H, charge 1, SMILES [H+]
- ADP (MNXM40333; chebi:456216), C10H12N5O10P2, charge -3, SMILES NC1=NC=NC2=C1N=CN2[C@@H]1O[C@H](COP(=O)([O-])OP(=O)([O-])[O-])[C@@H](O)[C@H]1O
- phosphate (MNXM9; chebi:43474), HO4P, charge -2, SMILES [H]OP(=O)([O-])[O-]
- ATP (MNXM3; chebi:30616), C10H12N5O13P3, charge -4, SMILES NC1=NC=NC2=C1N=CN2[C@@H]1O[C@H](COP(=O)([O-])OP(=O)([O-])OP(=O)([O-])[O-])[C@@H](O)[C@H]1O
- H2O (WATER; mnx:WATER), H2O, charge 0, SMILES [H]O[H]

The same reaction in each source database:
- ModelSEED: H2O [inside] + ATP [inside] + L-Serylglycine [outside] = ADP [inside] + Phosphate [inside] + H+ [inside] + L-Serylglycine [inside]

Names: oligopeptide-transporting ATPase; 3.6.3.23-RXN.ce.metaexp.CPD-12607_CPD-12607; ATP phosphohydrolase (oligopeptide-importing); oligopeptide permease
EC numbers: 3.6.3.23 (Transferred entry: 7.4.2.6)
Source identifiers: ModelSEED rxn18640
MetaNetX MNXR174952
